proanthocyanidin
Mus musculus, Comparative Toxicogenomics Database, MeSH C013221

Effects on cell and tissue processes:
- proanthocyanidin inhibits the reaction [Chlorpyrifos results in decreased cellular metabolic process], in Spleen, Cells, Cultured (PMID 32120800)
